A compound

## Properties
* Formula: C11H15N5O4
* Exact mass: 281.1124
* Mol weight: 281.2679

Name of this compound: O6-Methyl-2'-deoxyguanosine
KEGG compound C05031

## Cross-references
* PubChem: 7501
* ChEBI: 27549
* PDB-CCD: J03[PDBj]
* NIKKAJI: J366.857F
